Pathway: galactose metabolism
Organism: Yersinia pseudotuberculosis serotype O:1b (strain IP 31758)

Class: Carbohydrate metabolism

Member: Galactokinase, gene galK (YpsIP31758_2857), UniProt A7FKP2, EC 2.7.1.6
  alpha-D-galactose + ATP = alpha-D-galactose 1-phosphate + ADP + H(+) [RHEA:13553]
  Location: Cytoplasm
  Evidence for the pathway: by sequence model
